Reaction: Cholesterol + 1,2-Diacyl-sn-glycerol <-> Cholesterol ester + Acylglycerol (SABIO-RK)
Pathways: Primary bile acid biosynthesis; Steroid biosynthesis
KEGG Reaction: R02692